MNXR143500: pyruvate:ubiquinone oxidoreductase

Reaction: CO2 + acetate + Ubiquinol = pyruvate + a ubiquinone + H2O
Not balanced or not checked.
Compounds:
- CO2 (MNXM13; chebi:16526), CO2, charge 0, SMILES O=C=O
- acetate (MNXM26; chebi:30089), C2H3O2, charge -1, SMILES CC(=O)[O-]
- Ubiquinol (MNXM90307; keggC:C00390), C19H28O4, charge 0, SMILES COC1=C(OC)C(O)=C(C/C=C(\C)CCC=C(C)C)C(C)=C1O
- pyruvate (MNXM23; chebi:15361), C3H3O3, charge -1, SMILES CC(=O)C(=O)[O-]
- a ubiquinone (MNXM731777; chebi:16389), C14H18O4, charge 0, SMILES COC1=C(OC)C(=O)C(CC=C(C)C)=C(C)C1=O
- H2O (WATER; mnx:WATER), H2O, charge 0, SMILES [H]O[H]
EC numbers: 1.2.5.1 (pyruvate dehydrogenase (quinone))

The same reaction in each source database:
- KEGG R03145 (pyruvate:ubiquinone oxidoreductase): Pyruvate + Ubiquinone + H2O <=> Acetate + Ubiquinol + CO2
